L-homoserine biosynthesis

Organism: Arabidopsis thaliana
Source: AraCyc PMN 17

Identifier: HOMOSERSYN-PWY
Pathway class: Other Amino Acid Biosynthesis
Part of: superpathway of L-isoleucine biosynthesis I; superpathway of L-threonine biosynthesis; superpathway of L-lysine, L-threonine and L-methionine biosynthesis II
Linked pathways: L-homoserine -> L-threonine biosynthesis
References: PMID 16216875

Summary:
Supporting evidence for this pathway in Arabidopsis thaliana col: This pathway is on the list of Common Viridiplantae Pathways (CVP) generated for the COMET project, which includes pathways that are thought to be present in all or most Viridiplantae species including algae. All UPP pathways are automatically imported into databases regardless of Pathologic predictions. Summary from MetaCyc: The homoserine biosynthesis pathway is a three-step pathway that converts L-aspartate into homoserine. Some of the enzymes that catalyze the first step in this pathway are bifunctional, also serving to catalyze the final step in the pathway. The final product of this pathway, homoserine, feeds into biosynthetic pathways for both threonine and methionine. Fittingly, this pathway is regulated by the outputs of both of those pathways. metL is repressed by abundant methionine. thrA is regulated by threonine- and isoleucine-dependent attenuation, and both the aspartate kinase and homoserine dehydrogenase activities of ThrA are inhibited by threonine. The middle enzymatic activity, aspartate semialdehyde dehydrogenase, is subject to some form of repression by both methionine and threonine.

Reaction steps:
1. L-aspartate + ATP => L-aspartyl-4-phosphate + ADP (EC 2.7.2.4; ASPARTATEKIN-RXN)
   enzyme: aspartate kinase, encoded by AK-HSDH1 (AT1G31230); activated by L-valine, L-alanine, L-serine, L-isoleucine, L-cysteine; inhibited by L-leucine; evidence: PMID 16216875. Note: The Arabidopsis gene AK-HSDH1 was overexpressed in E. coli, purified to homogeneity, and characterized [PMID 16216875]. The enzyme was shown to be bifunctional and to have both aspartate kinase and homoserine dehydrogenase activities [PMID 16216875].
   enzyme: aspartate kinase, encoded by AT5G13280, AT5G14060
   enzyme: aspartate kinase, encoded by AK-HSDH2 (AT4G19710); activated by L-leucine, L-isoleucine, L-valine, L-cysteine, L-alanine, L-serine; evidence: PMID 16216875. Note: The Arabidopsis gene AK-HSDH2 was overexpressed in E. coli, purified to homogeneity, and characterized [PMID 16216875]. The enzyme was shown to be bifunctional and to have both aspartate kinase and homoserine dehydrogenase activities [PMID 16216875].
   enzyme: aspartate kinase, encoded by AT3G02020; evidence: PMID 12602885. Note: Aspartate kinase (AK) is a key enzyme in the biosynthsis of aspartate family amino acids such as lysine, threonine, isoleucine, and methionine. In plants, two types of AK are known: one is sensitive to feedback inhibition by threonine and carries both AK and homoserine dehydrogenase (HSD) activities catalyzing the first and third step of threonine biosynthesis. The other one is monofunctional, sensitive to lysine and synergistically S-adenosylmethionine, and has only AK activity. In Arabidopsis, there are two bifunctional AK/HSD genes and three reported monofunctional AK genes.
2. L-aspartyl-4-phosphate + NADPH + H+ <=> L-aspartate 4-semialdehyde + phosphate + NADP+ (EC 1.2.1.11; ASPARTATE-SEMIALDEHYDE-DEHYDROGENASE-RXN)
   enzyme: aspartate semialdehyde dehydrogenase, encoded by AT1G14810.1
3. L-aspartate 4-semialdehyde + NAD(P)H + H+ => L-homoserine + NAD(P)+ (EC 1.1.1.3; HOMOSERDEHYDROG-RXN)
   enzyme: homoserine dehydrogenase, encoded by AK-HSDH1 (AT1G31230); inhibited by L-cysteine; evidence: PMID 16216875. Note: The Arabidopsis gene AK-HSDH1 was overexpressed in E. coli, purified to homogeneity, and characterized [PMID 16216875]. The enzyme was shown to be bifunctional and to have both aspartate kinase and homoserine dehydrogenase activities [PMID 16216875].
   enzyme: homoserine dehydrogenase, encoded by AK-HSDH2 (AT4G19710); inhibited by L-cysteine; evidence: PMID 16216875. Note: The Arabidopsis gene AK-HSDH2 was overexpressed in E. coli, purified to homogeneity, and characterized [PMID 16216875]. The enzyme was shown to be bifunctional and to have both aspartate kinase and homoserine dehydrogenase activities [PMID 16216875].
   enzyme: putative homoserine dehydrogenase, encoded by AT5G21060; located in cytosol. Note: The annotations of this enzyme to the homoserine dehydrogenase reaction 1.1.1.3 and aspartate kinase reaction 2.7.2.4 were removed based on a low level of sequence similarity.

Genes (7): AK-HSDH I, AK-LYS1, CARAB-AK-LYS, AK-HSDH II, AK3, AT1G14810, AT5G21060
